SynGO synapse annotation of P2rx1
GO-CAM causal activity model. Organism: Rattus norvegicus.
Rationale: The paper defines pharmacological finger print to implicate P2Y receptors in modulation of transmitter release. Selected figures independently show subcellular fractionation/western blotting and immunocytochemical staining of isolated synaptosomes. Using commercial antibodies characterized for selective signal upon recombinant expression of cDNA the authors evidence both pre (Figure 5C) and post (6B) synaptic localization.. Experimental description: Materials and methods: Male Wistar (6-8 weeks of age 140-160g; Harlan Iberica, Barcelona, Spain) were used throughout this study.......

Annotated activities:
1. activity of P2rx1 [PMID 16000618]
   occurs in: presynaptic active zone membrane (part of hippocampal formation) [PMID 16000618]

Gene products: P2rx1